Organism: Homo sapiens
Category: Drug Action

Compounds and other labels in the diagram:
Vinblastine

Pathway: Vinblastine Drug Metabolism Action Pathway (SMP0143019, PW144687)